protein sidekick
KEGG ortholog K16353
Symbol: SDK

Functional classification:
* KEGG Orthology (KO) > Brite Hierarchies > Protein families: signaling and cellular processes > Cell adhesion molecules
* Cell adhesion molecules > Immunoglobulin superfamily > Other

Genes in model organisms:
* Homo sapiens (human): SDK1, SDK2
* Mus musculus (house mouse): Sdk2, Sdk1
* Drosophila melanogaster (fruit fly): sdk
* Caenorhabditis elegans (nematode): rig-4
* Rattus norvegicus (rat): Sdk1, Sdk2
* Danio rerio (zebrafish): sdk1b, sdk1a, sdk2a, sdk2b

References:
* Yamagata M et al. Sidekicks: synaptic adhesion molecules that promote lamina-specific connectivity in the retina. Cell 110:649-60 (2002) doi:10.1016/S0092-8674(02)00910-8
